4-(1H-imidazol-4-ylmethyl)piperidine
Danio rerio, Comparative Toxicogenomics Database, MeSH C085755

Interactions in context:
- 4-(1H-imidazol-4-ylmethyl)piperidine promotes the reaction [Guanosine 5'-O-(3-Thiotriphosphate) binds to HRH3 protein] (PMID 10899947)
